Organism: Pseudomonas aeruginosa (strain LESB58)

Sub-pathway: phosphatidylethanolamine from CDP-diacylglycerol
Step 2 of 2: Phosphatidylserine decarboxylase proenzyme, gene psd (PLES_53431), UniProt B7V346, EC 4.1.1.65
  a 1,2-diacyl-sn-glycero-3-phospho-L-serine + H(+) = a 1,2-diacyl-sn-glycero-3-phosphoethanolamine + CO2 [RHEA:20828]
  Cofactors: pyruvate
  Location: Cell membrane; Peripheral membrane protein
  Function: Catalyzes the formation of phosphatidylethanolamine (PtdEtn) from phosphatidylserine (PtdSer).
  Evidence for the pathway: by sequence model

Pathway: phosphatidylethanolamine biosynthesis (phospholipid metabolism) in Pseudomonas aeruginosa (strain LESB58).
